MED24: innate immunity interactions
Curated in InnateDB. Organism: Homo sapiens.

- APP interacts with MED24 (physical association). protein array, PMID 21832049